MIRLET7I: innate immunity interactions
Curated in InnateDB. Organism: Homo sapiens.

CEBPB interacts with MIRLET7I (physical association; MIRLET7I dna). chromatin immunoprecipitation assays, small cell lung cancer cell line, PMID 19903813
NFKB1 interacts with MIRLET7I (physical association; MIRLET7I dna). chromatin immunoprecipitation assays, small cell lung cancer cell line, PMID 19903813